A drug

[Properties]
Formula: (C14H13ClF6N6)2. C6H8O7. H2O
Exact mass: 1038.1964
Mol weight: 1039.61

[Efficacy]
Antineoplastic, Isocitrate dehydrogenase inhibitor

[Diseases]
Astrocytoma (susceptible IDH1 or IDH2 mutation)
Oligodendroglioma (susceptible IDH1 or IDH2 mutation)

[Targets]
IDH

[Pathways of the targets]
Citrate cycle (TCA cycle) (hsa00020)
Peroxisome (hsa04146)

[Metabolism]
Enzyme: CYP1A2; CYP2B6, CYP2C8, CYP2C9, CYP2C19, CYP2D6, CYP3A

[Class]
Antineoplastic
DG03328  Isocitrate dehydrogenase inhibitor
Metabolizing enzyme substrate
DG01892  CYP1A2 substrate
DG02919  CYP2B6 substrate
DG02918  CYP2C8 substrate
DG01642  CYP2C9 substrate
DG01639  CYP2C19 substrate
DG01644  CYP2D6 substrate
DG01633  CYP3A/CYP3A4 substrate

The drug described above: Vorasidenib citrate (USAN)
KEGG drug D11835
Also called: Vorasidenib citric acid hydrate (JAN); Voranigo (TN)

[Classification]
Anatomical Therapeutic Chemical (ATC) classification > L ANTINEOPLASTIC AND IMMUNOMODULATING AGENTS > L01 ANTINEOPLASTIC AGENTS > L01X OTHER ANTINEOPLASTIC AGENTS > L01XM Isocitrate dehydrogenase (IDH) inhibitors > L01XM04 Vorasidenib
USP drug classification > Antineoplastics > Molecular Target Inhibitors > IDH1/ IDH2 Inhibitors > Vorasidenib
Therapeutic category of drugs in Japan > 4  Agents affecting cellular function > 42  Antineoplastics > 429  Miscellaneous > 4291  Other Antitumors
Drug groups > Antineoplastic > DG03328  Isocitrate dehydrogenase inhibitor > DG03113  Vorasidenib
Drug groups > Metabolizing enzyme substrate > DG01892  CYP1A2 substrate > DG03113  Vorasidenib
Drug groups > Metabolizing enzyme substrate > DG02919  CYP2B6 substrate > DG03113  Vorasidenib
Drug groups > Metabolizing enzyme substrate > DG02918  CYP2C8 substrate > DG03113  Vorasidenib
Drug groups > Metabolizing enzyme substrate > DG01642  CYP2C9 substrate > DG03113  Vorasidenib
Drug groups > Metabolizing enzyme substrate > DG01639  CYP2C19 substrate > DG03113  Vorasidenib
Drug groups > Metabolizing enzyme substrate > DG01644  CYP2D6 substrate > DG03113  Vorasidenib
Drug groups > Metabolizing enzyme substrate > DG01633  CYP3A/CYP3A4 substrate > DG03113  Vorasidenib
Target-based classification of drugs > Enzymes > Oxidoreductases (EC1) > Dehydrogenases > IDH
New drug approvals in the USA [br08319.html] > New molecular entities and new therapeutic biological products
New drug approvals in Europe [br08329.html] > European public assessment reports (EPAR) authorised medicine
New drug approvals in Japan [br08318.html] > Drugs with new active ingredients
New drug approvals in the USA, Europe and Japan [br08328.html] > Approval dates by FDA, EMA and PMDA
Drug metabolizing enzymes and transporters [br08309.html] > Drug metabolizing enzymes
Pharmacogenomic biomarkers [br08341.html] > Somatic variations in targeted cancer therapies

[Comment]
Therapeutic category: 4291
ATC code: L01XM04
Chemical structure group: DG03113
Product (DG03113): D11835<JP/US>

[Cross-references]
CAS: 2316810-02-1
PubChem: 433774510
